MNXR181687: aldehyde dehydrogenase [NAD(P)+]

Reaction: eicosanoate + NADPH = NADP(+) + Palustradienal + H2O
Not balanced or not checked.
Compounds:
- eicosanoate (MNXM2976; chebi:32360), C20H39O2, charge -1, SMILES CCCCCCCCCCCCCCCCCCCC(=O)[O-]
- NADPH (MNXM738702; chebi:57783), C21H26N7O17P3, charge -4, SMILES NC(=O)C1=CN([C@@H]2O[C@H](COP(=O)([O-])OP(=O)([O-])OC[C@H]3O[C@@H](N4C=NC5=C4N=CN=C5N)[C@H](OP(=O)([O-])[O-])[C@@H]3O)[C@@H](O)[C@H]2O)C=CC1
- NADP(+) (MNXM5; chebi:58349), C21H25N7O17P3, charge -3, SMILES NC(=O)C1=CC=C[N+]([C@@H]2O[C@H](COP(=O)([O-])OP(=O)([O-])OC[C@H]3O[C@@H](N4C=NC5=C4N=CN=C5N)[C@H](OP(=O)([O-])[O-])[C@@H]3O)[C@@H](O)[C@H]2O)=C1
- Palustradienal (MNXM7620; chebi:81595), C20H30O, charge 0, SMILES CC(C)C1=CC2=C(CC1)[C@@]1(C)CCC[C@@](C)(C=O)[C@@H]1CC2
- H2O (WATER; mnx:WATER), H2O, charge 0, SMILES [H]O[H]
EC numbers: 1.2.1.5 (aldehyde dehydrogenase [NAD(P)(+)])

The same reaction in each source database:
- ModelSEED rxn36369 (aldehyde dehydrogenase [NAD(P)+]; ALDEHYDE-DEHYDROGENASE-NADORNOP+-RXN.c.metaexp.ARACHIDIC_ACID_CPD-8716_NADP_NADPH; ALDH; aldehyde:NAD(P)+ oxidoreductase): H2O + NADP + 8 H+ + Palustradienal = NADPH + Arachidic acid
